Reaction: a 3-oxo-C87-trans-keto-mycolate-[pks13] (MNXM10092) + CO2 (MNXM13) + CoA (MNXM727276) + AMP (MNXM728294) = a trans-keto-C61-meroacyl-adenylate (MNXM11199) + 2-carboxyhexacosanoyl-CoA (MNXM5459) + RH (MNXM730255)
Not balanced or not checked.
Compounds:
- a 3-oxo-C87-trans-keto-mycolate-[pks13] (MNXM10092; metacycM:3-oxo-C87-trans-keto-mycolate-pks13), C86H165O3*, charge 0, SMILES [*]C(=O)C(CCCCCCCCCCCCCCCCCCCCCCCCCC)C(=O)CCCCCCCCCCCCCCCCC1CC1C(C)CCCCCCCCCCCCCCCCC(=O)C(C)CCCCCCCCCCCCCCCCC
- CO2 (MNXM13; chebi:16526), CO2, charge 0, SMILES O=C=O
- CoA (MNXM727276; chebi:57287), C21H32N7O16P3S, charge -4, SMILES CC(C)(COP(=O)([O-])OP(=O)([O-])OC[C@H]1O[C@@H](N2C=NC3=C2N=CN=C3N)[C@H](O)[C@@H]1OP(=O)([O-])[O-])[C@@H](O)C(=O)NCCC(=O)NCCS
- AMP (MNXM728294; chebi:456215), C10H12N5O7P, charge -2, SMILES NC1=NC=NC2=C1N=CN2[C@@H]1O[C@H](COP(=O)([O-])[O-])[C@@H](O)[C@H]1O
- a trans-keto-C61-meroacyl-adenylate (MNXM11199; metacycM:CPD1G-408), C70H127N5O9P, charge -1, SMILES CCCCCCCCCCCCCCCCCC(C)C(=O)CCCCCCCCCCCCCCCCC(C)C1CC1CCCCCCCCCCCCCCCCCCC(=O)OP(=O)([O-])OC[C@H]1O[C@@H](N2C=NC3=C(N)N=CN=C32)[C@H](O)[C@@H]1O
- 2-carboxyhexacosanoyl-CoA (MNXM5459; chebi:83578), C48H81N7O19P3S, charge -5, SMILES CCCCCCCCCCCCCCCCCCCCCCCCC(C(=O)[O-])C(=O)SCCNC(=O)CCNC(=O)[C@H](O)C(C)(C)COP(=O)([O-])OP(=O)([O-])OC[C@H]1O[C@@H](N2C=NC3=C2N=CN=C3N)[C@H](O)[C@@H]1OP(=O)([O-])[O-]
- RH (MNXM730255; seedM:cpd11855), *, charge 0, SMILES [*]

The same reaction in each source database:
- ModelSEED: RH + 2-carboxyl-cerotoyl-CoA + CPD1G-408 = CoA + CO2 + AMP + 3-oxo-C87-trans-keto-mycolate-pks13

Names: trans-keto-meroacyl-AMP transferase

Source identifiers: ModelSEED rxn44322
MetaNetX MNXR185662
